TRPS1 (transcriptional repressor GATA binding 1)
Homo sapiens, PhosphoSitePlus regulatory sites

Protein type: C2H2-type zinc finger protein; Transcription factor
UniProt: Q9UHF7

Modified sites with a known effect (2):
- K1192 sumoylation: TKAPPNVkNEGPLNV | process: transcription, inhibited | PMID 17391059
- K1201 sumoylation: EGPLNVVkTEKVDRS | process: transcription, inhibited | PMID 17391059
